MIBiG BGC0001362: tropodithietic acid

Organism: Phaeobacter inhibens DSM 17395 (NCBI taxon 391619)
Biosynthetic class: other
Locus: CP002977.1, positions 88769-108392
Annotation: completeness unknown, quality questionable, entry retired (Duplicate of BGC0000932).

Compounds
tropodithietic acid: C8H4O3S2, 211.9602 Da; SMILES C1=CC(=O)C(=C2C(=C1)SS2)C(=O)O; database ids pubchem:44632924

Genes, in cluster order
paaZ (PGA1_262p00800, AFO93362.1; 710 aa, + strand): phenylacetic acid degradation protein PaaZ. predicted role: biosynthetic; domains TIGR02278
tdaF (PGA1_262p00810, AFO93363.1; 189 aa, + strand): putative flavoprotein, HFCD family. predicted role: biosynthetic, additional; domains Flavoprotein
PGA1_262p00820 (AFO93364.1; 146 aa, - strand): hypothetical protein
PGA1_262p00830 (AFO93365.1; 353 aa, - strand): hypothetical protein
PGA1_262p00840 (AFO93366.1; 441 aa, - strand): hypothetical protein
PGA1_262p00850 (AFO93367.1; 485 aa, - strand): putative sodium dependent symporter
PGA1_262p00860 (AFO93368.1; 152 aa, + strand): hypothetical protein
PGA1_262p00870 (AFO93369.1; 533 aa, + strand): ABC transporter, extracellular solute-binding protein. predicted role: transport
PGA1_262p00880 (AFO93370.1; 347 aa, + strand): ABC transporter, integral inner membrane component. predicted role: transport
PGA1_262p00890 (AFO93371.1; 269 aa, + strand): ABC transporter, integral inner membrane component. predicted role: transport
PGA1_262p00900 (AFO93372.1; 498 aa, + strand): ABC transporter, ATP-binding protein. predicted role: transport
PGA1_262p00910 (AFO93373.1; 185 aa, - strand): putative cation transort protein
PGA1_262p00920 (AFO93374.1; 228 aa, - strand): conserved hypothetical protein, peptidase M23-like protein
PGA1_262p00930 (AFO93375.1; 193 aa, - strand): hypothetical protein
tdaE (PGA1_262p00940, AFO93376.1; 397 aa, - strand): acyl-CoA dehydrogenase TdaE. predicted role: biosynthetic; domains Acyl-CoA_dh_N, Acyl-CoA_dh_M, Acyl-CoA_dh_1; EC 1.3.99.-
tdaD (PGA1_262p00950, AFO93377.1; 138 aa, - strand): thioesterase superfamily protein TdaD
tdaC (PGA1_262p00960, AFO93378.1; 200 aa, - strand): prephenate dehydratase TdaC-like protein
tdaB (PGA1_262p00970, AFO93379.1; 232 aa, - strand): putative beta etherase TdaB. predicted role: biosynthetic; domains GST_N_3, GST_C
tdaA (PGA1_262p00980, AFO93380.1; 296 aa, - strand): transcriptional regulator, LysR family. predicted role: regulatory

References: PMID 27006458

See also: BGC0000932